smurf2 (SMAD specific E3 ubiquitin protein ligase 2)
Danio rerio, UbiBrowser, known E3 ligase substrates

E3 family: HECT

Substrates (1):
- tp53 (tumor protein p53): PMID 32278060
